MNXR199304: reaction in the MetaNetX namespace

Reaction: 5,6,7,8-tetrahydromethanopterin (MNXM1103753) [side 1] + 2 Na(+) (MNXM27) [side 2] + methyl-coenzyme M (MNXM671) [side 1] = 5-methyl-5,6,7,8-tetrahydromethanopterin (MNXM1103787) [side 1] + 2 Na(+) (MNXM27) [side 1] + coenzyme M (MNXM399) [side 1]
Mass and charge balanced. Transport between compartments.
EC numbers: 2.1.1.86 (Transferred entry: 7.2.1.4)

The same reaction in each source database:
- MetaCyc 2.1.1.86-RXN: coenzyme M [inside] + 5-methyltetrahydromethanopterin [inside] + 2 Na+ [inside] <=> methyl-CoM [inside] + tetrahydromethanopterin [inside] + 2 Na+ [outside]
